Organism: Escherichia coli (strain K12)

Member: L-fucose mutarotase, gene fucU (b2804), UniProt P0AEN8, EC 5.1.3.29, 5.4.99.62
  alpha-L-fucose = beta-L-fucose [RHEA:25580] PMID:15060078, PMID:19524593
  beta-D-ribopyranose = beta-D-ribofuranose [RHEA:25432] PMID:15060078, PMID:19524593
  Location: Cytoplasm
  Function: Involved in the anomeric conversion of L-fucose. Catalyzes also the interconversion of beta-pyran and beta-furan forms of D-ribose.
  Evidence for the pathway: experimental (PMID:15060078, PMID:19524593)

Pathway: L-fucose metabolism (carbohydrate metabolism) in Escherichia coli (strain K12).
